Pathway figure: Novel zebrafish model reveals a critical role for mapk in lymphangiogenesis
Paper: Novel zebrafish model reveals a critical role for mapk in lymphangiogenesis. R. Dawn Fevurly, et al. J Pediatr Surg. ;47(1):177-182. PMC3662220, F1
Possible Homo sapiens genes, matched automatically to the figure's text: GRB2, TSC1, TSC2

Caption: VEGFR2 and R3 can stimulate MAPK and PI3K signaling pathways in vitro. Inhibitors CI-1040, BEZ235 (BEZ), and PTK787/ZK2222584 (PTK) were employed to target the MAPK pathway, the PI3K pathway, or both pathways, respectively.
